Pathway figure: Transforming growth factorB (TGFB) and the canonical Smad pathway negatively regulate CD1d-mediated antigen presentation
Paper: Inhibition of CD1d-mediated antigen presentation by the transforming growth factor-β/Smad signalling pathway. Jennifer C Bailey, et al. Immunology. 2014 Dec;143(4):679-691. PMC4253516, F7
Text mining of the figure suggests these Mus musculus genes: Smad2, Smad3, Smad4

Caption: Transforming growth factor-β (TGF-β) and the canonical Smad pathway negatively regulate CD1d-mediated antigen presentation. The presented model implicates TGF-β and the canonical Smad signalling pathway in an inhibitory role in CD1d-mediated lipid antigen processing and presentation. Treatment with TGF-β causes a decrease in antigen presentation by CD1d. Additionally, knockdown of Smads 2, 3 and 4 in antigen-presenting cells (APC) increases natural killer T (NKT) cell activation, which suggests that they are negative regulators of CD1d-mediated antigen presentation. In contrast to the regulation of antigen presentation by CD1d, TGF-β enhances MHC class II-mediated antigen presentation via Smads 2, 3 and 4.
